# Sulfur Metabolism (SMP0002382, PW002483)

Organism: Saccharomyces cerevisiae
Category: Metabolite Pathway / Metabolic

## Steps
1. Thiosulfate => Sulfate; catalyst: cytochrome c (CYC7, CYC1)
2. Hydrogen Ion + Sulfate + Adenosine triphosphate => Adenosine phosphosulfate + Pyrophosphate; catalyst: sulfate adenylyltransferase (SUP35); EC 2.7.7.4
3. Adenosine phosphosulfate + Adenosine triphosphate => Adenosine diphosphate + Hydrogen Ion + Phosphoadenosine phosphosulfate; catalyst: adenylylsulfate kinase (MET14); EC 2.7.1.25
4. Water + Phosphoadenosine phosphosulfate <=> Adenosine phosphosulfate + Phosphate; EC 3.1.3.7
5. reduced thioredoxin + Phosphoadenosine phosphosulfate => Sulfite + oxidized thioredoxin + Hydrogen Ion + Adenosine 3',5'-diphosphate; catalyst: 3'-phospho-adenylylsulfate reductase (MET16); EC 1.8.4.8
6. Sulfite + 5 Hydrogen Ion + 3 NADPH => 3 Water + Hydrogen sulfide + NADP; catalyst: sulfite reductase (TAH18, MET5); EC 1.8.1.2
7. Hydrogen sulfide + O-Acetylserine <=> Hydrogen Ion + L-Cysteine + Acetic acid; catalyst: O-acetylserine sulfhydrylase A (MCY1), cysteine synthase B (MCY1); EC 2.5.1.47
8. L-Cysteine => Hydrogen sulfide + Hydrogen Ion + 2-Aminoacrylic acid; catalyst: O-acetylserine sulfhydrylase A (MCY1), cysteine synthase B (MCY1), bifunctional β-cystathionase, PLP-dependent and regulator of maltose regulon, tryptophanase / L-cysteine desulfhydrase, cystathionine-β-lyase / L-cysteine desulfhydrase (YHR112C)
9. 2-Aminoacrylic acid => 2-iminopropanoate; spontaneous
10. Water + 2-iminopropanoate + Hydrogen Ion => Ammonium + Pyruvic acid; spontaneous
11. Hydrogen sulfide + Acetylhomoserine => Homocysteine + Hydrogen Ion + Acetic acid; catalyst: O-acetylhomoserine (thiol)-lyase (MET17); EC 2.5.1.49,2.5.1.47
12. Homocysteine + L-Serine => Water + L-Cystathionine; catalyst: cystathionine beta-synthase (CYS4); EC 4.2.1.22
13. Water + L-Cystathionine => Ammonium + 2-Ketobutyric acid + L-Cysteine; catalyst: cystathionine gamma-lyase (CYS3); EC 4.4.1.1
14. Taurine + Oxoglutaric acid + Oxygen => Succinic acid + Sulfite + Hydrogen Ion + Carbon dioxide + Aminoacetaldehyde; catalyst: Alpha-ketoglutarate-dependent sulfonate dioxygenase (JLP1); EC 1.14.11.17
15. Cyanide + Thiosulfate => Thiocyanate + Sulfite + Hydrogen Ion; catalyst: thiosulfate sulfurtransferase (TUM1); EC 2.8.1.1

## Proteins
O-acetylhomoserine (thiol)-lyase (MET17, P06106); cystathionine beta-synthase (CYS4, P32582); cystathionine gamma-lyase (CYS3, P31373); Phosphoadenosine phosphosulfate reductase (MET16, P18408); Adenylyl-sulfate kinase (MET14, Q02196); Alpha-ketoglutarate-dependent sulfonate dioxygenase (JLP1, Q12358); Eukaryotic peptide chain release factor GTP-binding subunit (SUP35, P05453); Sulfite reductase [NADPH] subunit beta (MET5, P47169); NADPH-dependent diflavin oxidoreductase 1 (TAH18, Q12181); cytochrome c isoform 1 (CYC1, P00044); cytochrome c isoform 2 (CYC7, P00045); Putative cysteine synthase (MCY1, P53206); Thiosulfate sulfurtransferase TUM1 (TUM1, Q08686); Uncharacterized trans-sulfuration enzyme YHR112C (YHR112C, P38716)

## Metabolites
2-Aminoacrylic acid; 2-Ketobutyric acid; 2-iminopropanoate; Acetic acid; Acetylhomoserine; Adenosine 3',5'-diphosphate; Adenosine diphosphate; Adenosine phosphosulfate; Adenosine triphosphate; Aminoacetaldehyde; Ammonium; Carbon dioxide; Cyanide; Homocysteine; Hydrogen Ion; Hydrogen sulfide; L-Cystathionine; L-Cysteine; L-Serine; NADP; NADPH; O-Acetylserine; Oxoglutaric acid; Oxygen; Phosphate; Phosphoadenosine phosphosulfate; Pyrophosphate; Pyruvic acid; Succinic acid; Sulfate; Sulfite; Taurine; Thiocyanate; Thiosulfate; Water; oxidized thioredoxin; reduced thioredoxin

## Description
The sulfur metabolism pathway starts in three possible ways. Sulfate is converted by the sulfate adenylyltransferase enzymatic complex to adenosine phosphosulfate through the addition of adenine from a molecule of ATP, along with one phosphate group. Adenosine phosphosulfate is further converted to phoaphoadenosine phosphosulfate through an ATP hydrolysis and dehydrogenation reaction by the adenylyl-sulfate kinase. Phoaphoadenosine phosphosulfate is finally dehydrogenated and converted to sulfite by phosphoadenosine phosphosulfate reductase. This reaction requires magnesium, and adenosine 3',5'-diphosphate is the bi-product. A thioredoxin is also oxidized. Sulfite next undergoes a series of reactions that lead to the production of pyruvic acid, which is a precursor for pathways such as gluconeogenesis. The first reaction in this series is the conversion of sulfite to hydrogen sulfide through hygrogenation and the deoxygenation of sulfite to form a water molecule. The reaction is catalyzed by the sulfite reductase [NADPH] flavoprotein alpha and beta components. Siroheme, 4Fe-4S, flavin mononucleotide, and FAD function as cofactors or prosthetic groups. Hydrogen sulfide next undergoes dehydrogenation in a reversible reaction to form L-Cysteine and acetic acid, via the cysteine synthase complex and the coenzyme pyridoxal 5'-phosphate. On the other hand L-cysteine can also be formed through homocysteine. L-Cysteine is dehydrogenated and converted to 2-aminoacrylic acid (a bronsted acid) and hydrogen sulfide(which may be reused) by a larger enzymatic complex composed of cysteine synthase A/B, protein malY, cystathionine-β-lyase, and tryptophanase, along with the coenzyme pyridoxal 5'-phosphate. 2-aminoacrylic acid isomerizes to 2-iminopropanoate, which along with a water molecule and a hydrogen ion is lastly converted to pyruvic acid and ammonium in a spontaneous fashion. The second possible initial starting point for sulfur metabolism is taurine(an alternate sulfur source oxoglutaric acid, and oxygen are converted to sulfite by the alpha-ketoglutarate-dependent taurine dioxygenase. Carbon dioxide, succinic acid, and aminoacetaldehyde are bi-products of this reaction. Sulfite next enters pyruvic acid synthesis as already described. The third variant of sulfur metabolism starts with thiosulfate releasing Sulfite is next converted to pyruvic acid by the process already described.

## References
PMID 9409150, PMID 26476454, PMID 10592173, PMID 8670813, PMID 3047009, PMID 3556215, PMID 1654509, PMID 1441752, PMID 8196765, PMID 2203779, PMID 9169875, PMID 24374639